CELF2: innate immunity interactions
Curated in InnateDB. Organism: Homo sapiens.

- APP physically associates with CELF2 (CUGBP2) (physical association). protein array, PMID 21832049